hexadecanal (Homo sapiens): relations recorded in HumanCyc
Pathway Commons derived these pairs by rule from the database's reactions. Any PMIDs belong to those reactions, and may not test the pair.

hexadecanal is produced from palmitoyl-CoA(4-); sphinganine 1-phosphate(1-) [PMID 11018465, 14570870, 18558101, 30090628, 30635364].